Eupatoriopicrin
KEGG compound C09442

## Properties
- Formula: C20H26O6
- Exact mass: 362.1729
- Mol weight: 362.42

## Classification
- Phytochemical compounds > Terpenoids > Sesquiterpenoids (C15) > Germacrenes

## Cross-references
- CAS: 6856-01-5
- PubChem: 11633
- ChEBI: 4937
- KNApSAcK: C00003278
- NIKKAJI: J16.369D
